Causal activity model. Organism: Danio rerio.

1. activity of vegfc [PMID 31702554]
   is causally upstream of or within step 2 (lymphangiogenesis) [PMID 31702554]
2. lymphangiogenesis
   occurs in: cardiac ventricle [PMID 31702554]
3. activity of flt4 [PMID 31702554]
   is causally upstream of or within step 4 (lymphangiogenesis) [PMID 31702554]
4. lymphangiogenesis
   occurs in: cardiac ventricle [PMID 31702554]
5. activity of vegfc [PMID 31702554]
   is causally upstream of or within cardiac muscle tissue regeneration [PMID 31702554]
6. activity of flt4 [PMID 31702554]
   is causally upstream of or within cardiac muscle tissue regeneration [PMID 31702554]
Other statements:
- cardiac ventricle
- flt4
- lymphangiogenesis
- molecular_function
- vegfc

Gene products: flt4, vegfc

Model: Cardiac ventrical lymphatic formation flt4 and vegfc